Category: Fibrous skin tumor of tuberous sclerosis
Organism: Homo sapiens
Source: DisGeNet, disease

Members (3):
1. IFNG, TSC1, TSC2